Kinase or kinase group: CK2 group
Species: Drosophila melanogaster
Database: Phospho.ELM

Substrates and sites (1):
- cact (cactus): S468 VTPPDSDYDSSDIEDLDDTKM; PMID 9000511
